Organism: Homo sapiens
Source: Raredon 2019

Ligand -> receptor pairs (+ joins subunits):
- ADAM15 -> ITGA5
- ADAM15 -> ITGA9
- ADAM15 -> ITGB1
- ADAM17 -> ITGA5
- ADAM17 -> ITGB1
- ADAM9 -> ITGA6
- ADAM9 -> ITGAV
- ADAM9 -> ITGB1
- ADAM9 -> ITGB5

Ligand-side genes: ADAM15 (Disintegrin and metalloproteinase domain-containing protein 15); ADAM17 (Disintegrin and metalloproteinase domain-containing protein 17); ADAM9 (Disintegrin and metalloproteinase domain-containing protein 9)
Receptor genes: ITGA5 (Integrin alpha-5); ITGA6 (Integrin alpha-6); ITGA9 (Integrin alpha-9); ITGAV (Integrin alpha-V); ITGB1 (Integrin beta-1); ITGB5 (Integrin beta-5)

Signalling family: ADAM